Organism: Homo sapiens

Steps in order:

Step 1. TPNO/KPNB1 (transportin/importin beta) sequester the Nup107-160 complex
Reaction: Nup107-160 complex + KPNB1,TNPO1 -> KPNB1,TNPO1:Nup107-160 complex
Compartment: cytosol
After disassembly of the NPC in prophase, the Nup107-160 complex is sequestered through interaction with transportin (TPNO1) and/or importin-beta (KPNB1), as suggested by studies with Xenopus egg extracts and recombinant human proteins (Lau et al. 2009, Bernis et al. 2014), and in cultured human cells. Binding to TPNO1 and/or KPNB1 prevents Nup107-160 association with chromatin prior to the onset of NE reassembly.
Where:
  Nup107-160 complex = complex of Nup107, SEC13, NUP98-5, Nup37, Nup133, SEH1L-1, Nup85, Nup160, Nup43
  KPNB1,TNPO1 = any of TNPO1, KPNB1
  KPNB1,TNPO1:Nup107-160 complex = complex of Nup107-160 complex, KPNB1,TNPO1
PMID: 19641022, 24478460
Followed by: step 3

Step 2. RCC1 stimulates GDP to GTP exchange on RAN
Reaction: RAN:GDP + GTP -> RAN:GTP + GDP
Compartment: cytosol
Catalysed by: RCC1 [chromosome], guanyl-nucleotide exchange factor activity
Chromatin-associated RCC1 mediates GDP to GTP exchange on RAN, resulting in formation of the active RAN:GTP complex (Hetzer et al. 2000, reviewed by Zierhut and Funabiki 2015). The high concentration of RAN:GTP near chromatin promotes multiple aspects of nuclear envelope reassembly (reviewed by Forbes et al. 2015). RAN:GDP may be involved in recruitment of RCC1 to chromatin (Zhang et al. 2002).
Where:
  RAN:GDP = complex of RAN, GDP
  RAN:GTP = complex of GTP, RAN
PMID: 26222742, 10911995, 12494999, 25982429
Followed by: step 3, step 8

Step 3. RAN:GTP binds TNPO1/KPNB1 (transportin/importin beta) associated with the Nup107-160 complex and releases Nup107-160
Reaction: KPNB1,TNPO1:Nup107-160 complex + RAN:GTP -> RAN:GTP:KPNB1,TNPO1 + Nup107-160 complex
Compartment: cytosol
Based on studies with recombinant human proteins and Xenopus egg extracts, RAN:GTP binds to transportin (TNPO1) or importin beta (KPNB1) associated with the Nup107-160 complex (Lau et al. 2009), resulting in release of the latter.
Where:
  RAN:GTP:KPNB1,TNPO1 = complex of RAN:GTP, KPNB1,TNPO1
PMID: 19641022

Step 4. AHCTF1 (ELYS) binds chromatin and Nup107-Nup160 complex
Reaction: 32 Nup107-160 complex [cytosol] + 16 AHCTF1 [cytosol] + Chromatin [chromosome] -> Nup107-160 complex:AHCTF1:Chromatin [cytosol]
Based on studies in human and Xenopus model systems (Rasala et al. 2006, Franz et al. 2007, Gillespie et al. 2007), and C. elegans (Fernandez and Piano 2006) model systems, the chromatin binding protein AHCTF1 (ELYS, MEL-28) selectively interacts with the Nup107-160 complex and acts as a seeding center for assembly of nuclear pore complexes (NPCs) at the chromatin surface in late anaphase/telophase. In the absence of AHCTF1, the nuclear envelope can re-assemble but lacks NPCs (Francz et al. 2007).
Where:
  Chromatin = any of Sister Centromere, Sister Chromatid
  Nup107-160 complex:AHCTF1:Chromatin = complex of 32 Nup107-160 complex, 16 AHCTF1, Chromatin
PMID: 17825564, 17235358, 17098863
Followed by: step 5

Step 5. POM121 binds the Nup107-Nup160 complex
Reaction: 16 POM121 [nuclear envelope] + Nup107-160 complex:AHCTF1:Chromatin [cytosol] -> POM121:Nup107-160 complex:AHCTF1:Chromatin [nuclear envelope]
Based on studies in Xenopus (Fichtman et al. 2010) and human (Schwartz et al. 2015) models, POM121 binds the Nup107-160 complex through direct interaction with NUP133, a subunit of the Nup107-160 complex. Binding of POM121 to the Nup107-160 complex precedes formation of the nuclear pore diffusion barrier (Dultz et al. 2008), and is followed by recruitment of FG repeat nucleoporins (Fichtman et al. 2010). FG nucleoporins contain phenylalanine-glycine repeats needed for interaction with soluble nuclear import and export receptors (Frey et al. 2006).
Where:
  POM121:Nup107-160 complex:AHCTF1:Chromatin = complex of 16 POM121, Nup107-160 complex:AHCTF1:Chromatin
PMID: 18316408, 17082456, 25602437, 20926687
Followed by: step 6

Step 6. POM121 and NDC1 bind the Nup93 complex
Reaction: POM121:Nup107-160 complex:AHCTF1:Chromatin [nuclear envelope] + 32 Nup93 complex [cytosol] + 16 Nup188 [cytosol] + 32 NDC1 [nuclear envelope] -> Nup93 complex:NUP188:NDC1:POM121:AHCTF1:Chromatin [nuclear envelope]
From studies with Xenopus and human model systems, the transmembrane nucleoporins POM121 and NDC1 recruit the NUP93 complex to nascent nuclear pore complexes (NPCs) due to interaction with the NUP93 complex components NUP155 (Mitchell et al. 2010) and, potentially, NUP35 (Mansfield et al. 2006). This is consistent with order-of-assembly seen in live cell imaging (Dultz et al. 2008).
Where:
  Nup93 complex = complex of Nup93, Nup155, Nup205, NUP35
  Nup93 complex:NUP188:NDC1:POM121:AHCTF1:Chromatin = complex of POM121:Nup107-160 complex:AHCTF1:Chromatin, 32 Nup93 complex, 16 Nup188, 32 NDC1
PMID: 18316408, 20974814, 16600873
Followed by: step 7

Step 7. NUP93 recruits the Nup62 complex
Reaction: 32 Nup62 Complex [cytosol] + Nup93 complex:NUP188:NDC1:POM121:AHCTF1:Chromatin [nuclear envelope] -> Nup62 complex:Nup93 complex:NUP188:NDC1:POM121:AHCTF1:Chromatin [nuclear envelope]
The N-terminal domain of NUP93, the eponymous subunit of the Nup93 complex, recruits the Nup62 complex, consisting of phenylglycine (FG) repeat-containing nucleoporins NUP62, NUP58 and NUP54 (Chug et al. 2015), to the nascent nuclear pore complex (NPC) (Sachdev et al. 2012). The barrier function of the NPC is reestablished at this point (Dultz et al. 2008).
Where:
  Nup62 Complex = complex of NUP58, Nup62, Nup54
  NUP58 = any of NUP58-1, NUP58-2
  Nup62 complex:Nup93 complex:NUP188:NDC1:POM121:AHCTF1:Chromatin = complex of 32 Nup62 Complex, Nup93 complex:NUP188:NDC1:POM121:AHCTF1:Chromatin
PMID: 18316408, 22171326, 26292704

Step 8. RAN:GTP recruits nuclear envelope (NE) membranes
Reaction: RAN:GTP [cytosol] + 2 Nuclear envelope vesicle [nuclear envelope] -> RAN:GTP:Nuclear envelope vesicles [nuclear envelope]
RAN:GTP is required for recruitment of membrane vesicles to chromatin during NE reassembly with an in vitro system (Zhang and Clarke 2001). This process could involve actions of RAN:GTP on many targets (reviewed by Forbes et al. 2015).
Where:
  RAN:GTP:Nuclear envelope vesicles = complex of RAN:GTP, 2 Nuclear envelope vesicle
PMID: 11231159, 25982429
Followed by: step 10

Step 9. Conjugation of SUMO1 to RANGAP1
Reaction: 2 SUMO1:C93-UBE2I [nucleoplasm] + RANGAP1 homodimer [nuclear envelope] -> 2 UBE2I [nucleoplasm] + SUMO1:RANGAP1 homodimer [nuclear envelope]
Catalysed by: SUMO1:C93-UBE2I [nucleoplasm], SUMO transferase activity (active unit: UBE2I)
The majority of RANGAP1 in the cell is conjugated with SUMO1 by the E3 ligase UBE2l (Ubc9) (Knipscheer et al. 1998, Lee et al. 1998). SUMO1 targets RANGAP1 to the nucleoporin RANBP2 (Mahajan et al. 1997).
Where:
  SUMO1:C93-UBE2I = complex of SUMO1-C93-UBE2I, UBE2I-G97-SUMO1
  SUMO1-C93-UBE2I: with S-(glycyl)-L-cysteine (Cys-Gly) at 93
  UBE2I-G97-SUMO1: with S-(glycyl)-L-cysteine (Cys-Gly) at 97
  RANGAP1 homodimer = complex of 2 RANGAP1
  SUMO1:RANGAP1 homodimer = complex of 2 monoSUMO1-K524-RANGAP1
  monoSUMO1-K524-RANGAP1: with sumoylated lysine at 524
PMID: 9497385, 18691969, 9019411
Follows, from another pathway: Transfer of SUMO1 from E1 to UBE2I (UBC9)
Followed by: step 10

Step 10. RAN stimulates fusion of nuclear envelope (NE) membranes
Reaction: RAN:GTP:Nuclear envelope vesicles [nuclear envelope] + H2O [cytosol] -> RAN:GDP [cytosol] + Fused nuclear envelope vesicles [nuclear envelope] + Pi [cytosol]
Catalysed by: SUMO1:RANGAP1 homodimer [nuclear envelope], GTPase activator activity
RAN GTPase, stimulated by SUMO-coupled RANGAP1 promotes fusion of NE vesicles in an in vitro reassembly assay (Zhang and Clarke 2001).
PMID: 11231159

Members (27): AHCTF1, KPNB1, NDC1, NUP107, NUP133, NUP155, NUP160, NUP188, NUP205, NUP35, NUP37, NUP43, NUP54, NUP58, NUP62, NUP85, NUP93, NUP98, POM121, RAN, RANGAP1, RCC1, SEC13, SEH1L, SUMO1, TNPO1, UBE2I

These steps make up the pathway: Postmitotic nuclear pore complex (NPC) reformation
Reactome R-HSA-9615933

Part of: Nuclear Envelope (NE) Reassembly

The NPC is reassembled during late anaphase/telophase when nascent nuclear membranes associate with the chromatin surfaces (reviewed by Wandke and Kutay 2013). Assembly of specific NPC proteins (nucleoporins) into the reforming NPC occurs in a temporally ordered fashion (reviewed by Otsuka and Ellenberg 2018). The GTPase RAN plays a central role in regulating NPC assembly during telophase, as well as earlier events in mitosis, such as mitotic spindle assembly (reviewed by Zierhut and Funabiki 2015). The active form of RAN (RAN:GTP), which is generated by the chromatin-associated RAN guanine nucleotide exchange factor RCC1, is converted to the inactive form (RAN:GDP) by the cytoplasmically localized RAN GTPase activating protein RANGAP1. During telophase, the elevated RAN:GTP near chromatin releases nucleoporins from complexes with nuclear transport receptors, including KPNB1/KPNA (importin alpha/beta) and TPNO1 (transportin), thereby liberating the nucleoporins for NPC assembly (reviewed by Forbes et al. 2015).
PMID: 26222742, 23498932, 29119545, 25982429